Organism: Rhodopseudomonas palustris (strain BisA53)

Sub-pathway: coproporphyrinogen-III from 5-aminolevulinate
Step 4 of 4: Uroporphyrinogen decarboxylase, gene hemE (RPE_1312), UniProt Q07S20, EC 4.1.1.37
  uroporphyrinogen III + 4 H(+) = coproporphyrinogen III + 4 CO2 [RHEA:19865]
  Location: Cytoplasm
  Evidence for the pathway: by sequence model

Pathway: protoporphyrin-IX biosynthesis (porphyrin-containing compound metabolism) in Rhodopseudomonas palustris (strain BisA53).
